trarg1a (ZFIN:ZDB-GENE-131121-306)
Organism: Danio rerio
Type: Gene Ontology causal activity model

Annotated activities:
- trarg1a acts causally upstream of or within axon extension [mutant phenotype: PMID 24513284]